Ortholog: paroxysmal nonkinesiogenic dyskinesia protein
KEGG ortholog K23864
Symbol: PNKD

## Diseases
* Primary dystonia (H00831)

## Functional classification
* KEGG Orthology (KO) > Brite Hierarchies > Protein families: genetic information processing > Membrane trafficking
* Membrane trafficking > Exocytosis > Calcium ion-dependent exocytosis > Others

## Genes in model organisms
* Homo sapiens (human): PNKD
* Mus musculus (house mouse): Pnkd
* Rattus norvegicus (rat): Pnkd
* Danio rerio (zebrafish): pnkd

## References
* Li TB et al. Characterization of MR-1, a novel myofibrillogenesis regulator in human muscle. Acta Biochim Biophys Sin (Shanghai) 36:412-8 (2004) doi:10.1093/abbs/36.6.412
